EC 4.1.1.15: glutamate decarboxylase (BRENDA) (part 4 of 9)
Reaction: L-glutamate = 4-aminobutanoate + CO2

Wei, J.; Wu, J.Y. Post-translational regulation of L-glutamic acid decarboxylase in the brain (2008), Neurochem. Res., 33, 1459-1465.
Organisms: Homo sapiens, Mus musculus, Rattus norvegicus
Protein: GAD2 (Q05329), GAD1 (Q99259) (GAD2 (Q05329): GAD65; GAD1 (Q99259): GAD67) [Homo sapiens]
Natural substrates and products: L-glutamate -> 4-aminobutanoate + CO2 (GAD is the rate-limiting enzyme in controlling GABA synthesis, GABA is synthesized by GAD67 is used for the other functions such as trophic factor for neuronal development or energy source. GAD67 is constitutively active and is responsible for the basal GABA production) [Homo sapiens]; L-glutamate -> 4-aminobutanoate + CO2 (GAD is the rate-limiting enzyme in controlling GABA synthesis, GABA is synthesized by GAD67 is used for the other functions such as trophic factor for neuronal development or energy source. GAD67 is constitutively active and is responsible for the basal GABA production while GAD65 is transiently activated in response to the extra demand of GABA in neurotransmission) [Mus musculus, Rattus norvegicus]; L-glutamate -> 4-aminobutanoate + CO2 (GAD is the rate-limiting enzyme in controlling GABA synthesis, GAD65 is transiently activated in response to the extra demand of GABA in neurotransmission) [Homo sapiens]; GAD65 plays an essential role in neurotransmission, and is a typical autoantigen in several human autoimmune diseases, such as insulin-dependent diabetes mellitus, IDDM and Stiffman-Person syndrome, SPS. Posttranslational regulation of the enzyme in brain, overview [Homo sapiens]; GAD65 plays an essential role in neurotransmission, overview [Mus musculus, Rattus norvegicus]
Substrates and products: L-glutamate -> 4-aminobutanoate + CO2 [Mus musculus, Rattus norvegicus, Homo sapiens]
Localisation: axon [Mus musculus, Rattus norvegicus, Homo sapiens]; endosome (palmitoylated GAD65 co-localizes with Rab5 in Golgi membranes and axons, and Rab5 regulates the trafficking of palmitoylated GAD65 from Golgi membranes to axons in an endosomal trafficking pathway) [Mus musculus, Rattus norvegicus, Homo sapiens]; Golgi membrane (palmitoylated GAD65 co-localizes with Rab5 in Golgi membranes and axons, and Rab5 regulates the trafficking of palmitoylated GAD65 from Golgi membranes to axons in an endosomal trafficking pathway) [Mus musculus, Rattus norvegicus, Homo sapiens]; GAD67 is evenly distributed throughout the cell [Homo sapiens]
Source tissue: brain [Mus musculus, Rattus norvegicus, Homo sapiens]; GAD67 is evenly distributed throughout the cell [Mus musculus, Rattus norvegicus, Homo sapiens]; neuron [Mus musculus, Rattus norvegicus, Homo sapiens]
Post-translational modification: lipoprotein (palmitoylation of cysteines 30 and 45 is critical for post-Golgi trafficking of GAD65 to presynaptic sites and for its relative dendritic exclusion, leading to the presynaptic clustering of GAD65) [Mus musculus, Rattus norvegicus, Homo sapiens]; phosphoprotein (protein kinase A is responsible for phosphorylation and inhibition of GAD67 activity, while calcineurin is the phosphatase responsible for dephosphorylation and activation of GAD67) [Mus musculus, Rattus norvegicus, Homo sapiens]; proteolytic modification (conversion of full-length GAD65 to truncated GAD65 is not the result of random post-mortem degradation, but that it is an intracellular process that is highly regulated. The cleavage is mediated by calpain, a Ca2+-dependent cysteine protease) [Mus musculus, Rattus norvegicus, Homo sapiens]
Variants: C30A (mutation of Cys30 to Ala abolishes the presynaptic clustering of GAD65 in primary hippocampal neurons) [Homo sapiens]; C45A (mutation of Cys30 to Ala abolishes the presynaptic clustering of GAD65 in primary hippocampal neurons) [Homo sapiens]
Subunits: 25 and 44 kDa GAD through differential GAD67 RNA splicing, the 25 kDa is enzymatically inactive and is present usually early in the development, the 44 kDa GAD is enzymatically active [Mus musculus, Rattus norvegicus, Homo sapiens]
Names used: GAD [Mus musculus, Rattus norvegicus, Homo sapiens]; GAD65 [Mus musculus, Rattus norvegicus, Homo sapiens]; GAD67 [Mus musculus, Rattus norvegicus, Homo sapiens]; Glutamic acid decarboxylase [Mus musculus, Rattus norvegicus, Homo sapiens]; L-Glutamic acid decarboxylase [Mus musculus, Rattus norvegicus, Homo sapiens]

Hwang, I.K.; Li, H.; Yoo, K.; Choi, J.H.; Lee, C.H.; Chung, D.W.; Kim, D.W.; Seong, J.K.; Yoon, Y.S.; Lee, I.S.; Won, M. Comparison of glutamic acid decarboxylase 67 immunoreactive neurons in the hippocampal CA1 region at various age stages in dogs (2008), Neurosci. Lett., 431, 251-255.
Organisms: Canis lupus familiaris
Natural substrates and products: L-glutamate -> 4-aminobutanoate + CO2 (GAD67 is a rate-limiting enzyme for GABA synthesis, GAD65 is important for the local control of GABA synthesis at the synaptic sites, whereas GAD67 is responsible for maintaining GABA baseline levels for both neurotransmitter and metabolite); the reduction of GAD67 immunoreactive neurons in the hippocampal CA1 region may be closely related to highly susceptibility to memory loss in old aged dogs
Substrates and products: L-glutamate -> 4-aminobutanoate + CO2
Source tissue: brain (immunoreactive neurons in the hippocampal CA1 region at various age stages, in 1-year-old dogs in the stratum oriens, in 6-year-old dogs in the CA1 region, but scarcely found in the CA1 region in 10-year-old dogs); hippocampus; immunohistochemic analysis of isozyme distributions, overview; neuron (GABAergic neurons)
Names used: GAD67; glutamic acid decarboxylase 67

Nishimura, K.; Kitamura, Y.; Umesono, Y.; Takeuchi, K.; Takata, K.; Taniguchi, T.; Agata, K. Identification of glutamic acid decarboxylase gene and distribution of GABAergic nervous system in the planarian Dugesia japonica (2008), Neuroscience, 153, 1103-1114.
Organisms: Dugesia japonica, Dugesia japonica SSP
Natural substrates and products: L-glutamate -> 4-aminobutanoate + CO2 (GAD is the rate-limiting enzyme for GABA biosynthesis) [Dugesia japonica, Dugesia japonica SSP]
Substrates and products: L-glutamate -> 4-aminobutanoate + CO2 [Dugesia japonica, Dugesia japonica SSP]
Source tissue: nervous system (including brain and ventral nerve cords, distribution pattern of GAD protein and mRNA, dotted expression pattern, a few cells located in both the head and pharynx regions express DjGAD mRNA, overview) [Dugesia japonica]; neuron (DjGAD-immunopositive neurons in the anterior region, distribution pattern of GAD protein and mRNA, dotted expression pattern, a few cells located in both the head and pharynx regions express DjGAD mRNA, overview) [Dugesia japonica]
Cloning: gene DjGAD, DNA and amino acid sequence determination and analysis [Dugesia japonica]
Names used: GAD [Dugesia japonica]; Glutamic acid decarboxylase [Dugesia japonica]

Yamamoto, N.; Soghomonian, J. Time-course of SKF-81297-induced increase in glutamic acid decarboxylase 65 and 67 mRNA levels in striatonigral neurons and decrease in GABAA receptor alpha 1 subunit mRNA levels in the substantia nigra, pars reticulata, in adult rats with a unilateral 6-hydroxydopamine lesion (2008), Neuroscience, 154, 1088-1099.
Organisms: Rattus norvegicus
Protein: male sprague-dawley rats
Natural substrates and products: chronic systemic administration of an agonist of dopamine D1/D5-preferring receptors increases GAD mRNA levels in striatonigral neurons in intact and dopamine-depleted rats. striatal GAD67 mRNA levels were negatively correlated with nigral alpha1 mRNA levels in the dopamine-depleted but not dopamine-intact side. down-regulation of nigral GABAA receptors is linked to the increase in striatal GAD67 mRNA levels in the dopamine-depleted striatum. Different signaling pathways are involved in the modulation by dopamine D1/D5 receptors of GAD65 and GAD67 mRNA levels in striatonigral neurons, overview
Activators (+): increased GAD or vGAT mRNA levels after acute SKF-81297 occurr in striatonigral neurons. Subchronic SKF-81297 induces significant increases in striatal GAD67, GAD65, preprodynorphin, and vGAT mRNA levels and decreases in nigral alpha1 mRNA levels. In the striatum contralateral to the 6-OHDA lesion, subchronic but not acute SKF-81297 induced a significant increase in GAD65 mRNA levels
Localisation: cytosol
Source tissue: brain; corpus striatum; GAD65, GAD67, PPD and vGAT mRNA levels in the striatum and GABAA receptor alpha1 subunit mRNA levels in the substantia nigra, pars reticulata, and striatum in rats with single or subchroninc application of unilateral 6-hydroxydopamine lesion, overview; neuron; pars reticulata; substantia nigra
Cloning: genes GAd65 and GAD67, expression analysis in brain tissues
Names used: GAD; GAD65; GAD67; Glutamic acid decarboxylase

Alonso-Espinaco, V.; Elezgarai, I.; Diez-Garcia, J.; Puente, N.; Knoepfel, T.; Grandes, P. Subcellular localization of the voltage-gated potassium channels Kv3.1b and Kv3.3 in the cerebellar dentate nucleus of glutamic acid decarboxylase 67-green fluorescent protein transgenic mice (2008), Neuroscience, 155, 1059-1069.
Organisms: Mus musculus, Mus musculus C57BL/6
Protein: C57BL/6 mice [Mus musculus, Mus musculus C57BL/6]
Natural substrates and products: L-glutamate -> 4-aminobutanoate + CO2 [Mus musculus, Mus musculus C57BL/6]
Localisation: membrane [Mus musculus]
Source tissue: brain [Mus musculus]; cerebellum (cerebellar dentate nuclei) [Mus musculus]; neuron (Purkinje and GABAergic dentate neurons) [Mus musculus]
Variants: construction of cells overexpressing the GFP-tagged enzyme in membranes of cell somata, dendrites, axons and synaptic terminals of dentate neurons, subcellular localization, correlation to the amount of voltage-gated potassium channels Kv3.1b and Kv3.3, overview [Mus musculus]
Names used: GAD67 [Mus musculus]; glutamic acid decarboxylase 67 [Mus musculus]

El Idrissi, A.; L'Amoreaux, W.J. Selective resistance of taurine-fed mice to isoniazide-potentiated seizures: In vivo functional test for the activity of glutamic acid decarboxylase (2008), Neuroscience, 156, 693-699.
Organisms: Mus musculus
Protein: Gad2 (P48320) (male FVB/NJ mice)
Natural substrates and products: L-glutamate -> 4-aminobutanoate + CO2
Cofactors: pyridoxal 5'-phosphate
Activators (+): increased GAD expression in taurine-fed mice
Inhibitors (-): isoniazide (isoniazide-induced seizures are mediated primarily through competition with the cofactor pyridoxal 5'-phosphate resulting in the inhibition of GAD activity)
Source tissue: brain; brain cortex; brain stem; cerebellum; diencephalon; hippocampus
Names used: GAD; Glutamic acid decarboxylase

Kaneko, K.; Tamamaki, N.; Owada, H.; Kakizaki, T.; Kume, N.; Totsuka, M.; Yamamoto, T.; Yawo, H.; Yagi, T.; Obata, K.; Yanagawa, Y. Noradrenergic excitation of a subpopulation of GABAergic cells in the basolateral amygdala via both activation of nonselective cationic conductance and suppression of resting K+ conductance: A study using glutamate decarboxylase 67-green fluorescent prote (2008), Neuroscience, 157, 781-797.
Organisms: Mus musculus
Protein: gene GAD67
Natural substrates and products: L-glutamate -> 4-aminobutanoate + CO2 (GAD67 is the rate-limiting enzyme of GABA biosynthesis)
Substrates and products: L-glutamate -> 4-aminobutanoate + CO2
Localisation: membrane; subcellular localization study, overview
Source tissue: amygdala (basolateral); localization study, overview; neuron (GABAergic neurons, non-pyramidal cells of types A-C, and principal cells); TT2 cell
Variants: construction of GFP-tagged GAD67 overexpressing mutant mice
Cloning: GAD67 gene fragments from a TT2 cell genomic library, overexpression of the coding sequence of the EGFP-poly(A) gene in TT2 ES cells
Names used: GAD67; glutamate decarboxylase 67

Awad, R.; Crump, K.; Mullally, M.; Sardana, R.K.; Arnason, J.T.; Trudeau, V.L. An improved method for production of recombinant human glutamic acid decarboxylase 65 for use in phytopharmaceutical assessment (2008), Pharm. Biol., 46, 72-81.
Organisms: Homo sapiens
Natural substrates and products: L-glutamate -> 4-aminobutanoate + CO2
Cofactors: pyridoxal 5'-phosphate; pyridoxal 5'-phosphate (dependent on)
Activators (+): asiaticoside (20% activation at 0.01 mg/ml); asiaticoside (an increase in GAD65 activity by 22% is observed with asiaticoside); asiaticoside (an increase in GAD65 activity by 4.5% is observed with asiaticoside); bilobalide (20% activation at 0.01 mg/ml); bilobalide (an increase in GAD65 activity by approximately 18% is observed with bilobalide); bilobalide (an increase in GAD65 activity by 17.8% is observed with bilobalide)
Inhibitors (-): (E)-pent-2-enoic acid (20% inhibition at 0.01 mg/ml); 3-Mercaptopropionic acid (43% inhibition at 0.1 mM); allylglycine; asiaticoside; betulinic acid (27% inhibition at 0.01 mg/ml); bilobalide; ginsenosides (23% inhibition at 0.01 mg/ml, ethanol extract of Panax quinquefolius, different glycoside derivatives, overview); aasiaticoside does not inhibit GAD activity even at the highest dose of 0.03 mg/ml. Allylglycine does not inhibit GAD activity even at the highest dose of 0.1 mM; asiaticoside does not inhibit GAD activity even at the highest dose of 0.03 mg/ml, allylglycine exhibits no enzyme inhibition even at the highest dose of 0.1 mM; minor inhibition is seen with the ethanol extract of Panax quinquefolius (23%), betulinic acid (27%), and valerenic acid (20%); minor inhibition is seen with the ethanol extract of Panax quinquefolius (ginsenosides) (23%); ursolic acid (11.2% inhibition at 0.01 mg/ml); valerenic acid (20% inhibition at 0.01 mg/ml)
IC50: 0.0123 mM for 3-Mercaptopropionic acid; 0.0123 mM for 3-Mercaptopropionic acid (at 37°C); 0.0123 mM for 3-Mercaptopropionic acid (at 37°C, pH not specified in the publication)
Source tissue: nervous system (two isoforms ofGAD, GAD67and GAD65)
Subunits: x * 65000, SDS-PAGE
Molecular weight: 65000 Da (SDS-PAGE)
Temperature optimum: 37 °C (assay at)
Cloning: expressed in Escherichia coli; expressed in Escherichia coli DH5alpha cells; gene gadB, expression in Escherichia coli strain DH5alpha using plasmids pMAL-c2X and the pGEX-3X and fusion to the maltose binding protein or GST, cytoplasmic targeting, overview
Purification: amylose resin column chromatography, glutathione Sepharose 4B resin column chromatography; glutathione sepharose 4B resin column chromatography and amylose resin column chromatography; recombinant tagged enzyme from Escherichia coli strain DH5alpha
Names used: GAD65; GAD65 (isoform); glutamic acid decarboxylase 65; glutamic acid decarboxylase 65 (isoform)

El-Faramawy, Y.A.; El-Banouby, M.H.; Sergeev, P.; Mortagy, A.K.; Amer, M.S.; Abdel-Tawab, A.M. Changes in glutamate decarboxylase enzyme activity and tau-protein phosphorylation in the hippocampus of old rats exposed to chronic mild stress: Reversal with the neuronal nitric oxide synthase inhibitor 7-nitroindazole (2009), Pharmacol. Biochem. Behav., 91, 339-344.
Organisms: Rattus norvegicus
Protein: male Wistar rats
Natural substrates and products: L-glutamate -> 4-aminobutanoate + CO2 (the enzyme activity is higher in hippocampus of old rats compared to young rats)
Substrates and products: L-glutamate -> 4-aminobutanoate + CO2
Inhibitors (-): chronic mild stress leads to 60% reduced enzyme activity in old rats, which is reversible by neuronal nitric oxide synthase inhibitor 7-nitroindazole, overview
Specific activity: enzyme activity in hippocampi of young and old rats
Source tissue: hippocampus (the enzyme activity is higher in hippocampus of old rats compared to young rats)
Names used: GAD

Satta, R.; Maloku, E.; Zhubi, A.; Pibiri, F.; Hajos, M.; Costa, E.; Guidotti, A. Nicotine decreases DNA methyltransferase 1 expression and glutamic acid decarboxylase 67 promoter methylation in GABAergic interneurons (2008), Proc. Natl. Acad. Sci. USA, 105, 16356-16361.
Organisms: Homo sapiens, Mus musculus
Protein: gene GAD65 [Homo sapiens]
Natural substrates and products: L-glutamate -> 4-aminobutanoate + CO2 (human glutamic acid decarboxylase 65 is a key autoantigen in type 1 diabetes) [Homo sapiens]; L-glutamate -> 4-aminobutanoate + CO2 (nicotine, by activating nAChRs located on cortical or hippocampal GABAergic interneurons, can up-regulate GAD67 expression via an epigenetic mechanism) [Mus musculus]
Substrates and products: L-glutamate -> 4-aminobutanoate + CO2 [Mus musculus, Homo sapiens]
Activators (+): nicotine decreases inhibitory DNA-methyltransferase 1 mRNA and protein and increases GAD67 expression in the mouse frontal cortex, it diminishes the level of cytosine-5-methylation in the GAD67 promoter and prevents the methionine-induced hypermethylation of the same promoter. Nicotine effects are prevented by pretreatment with mecamylamine, overview [Mus musculus]
Inhibitors (-): downregulation of reelin and GAD67 expression by the increase of DNA-methyltransferase 1-mediated hypermethylation of promoters in GABAergic interneurons of the telencephalon [Mus musculus]
Source tissue: brain [Mus musculus]; frontal lobe [Mus musculus]; hippocampus [Mus musculus]; neuron (GABAergic interneuron) [Mus musculus]
Variants: construction of transgenic Chlamydomonas reinhardtii expressing the human enzyme in chloroplasts, expression analysis and immunohistochemic protein detection, overview [Homo sapiens]
Cloning: gene GAD65, recombinant expression of full-length human GAD65 in Chlamydomonas reinhardtii strain 137c chloroplast genome under the control of the Chlamydomonas reinhardtii chloroplast rbcL promoter and 5'- and 3'-UTRs by particle bombardment [Homo sapiens]; gene GAD67, expression analysis [Mus musculus]
Application: diagnostics (the enzyme is a potential important marker for the prediction and diagnosis of type 1 diabetes) [Homo sapiens]; pharmacology (the enzyme is a potential important marker for the prediction and diagnosis of type 1 diabetes, and for the development of antigen-specific therapies for the treatment of type 1 diabetes) [Homo sapiens]
Names used: GAD65 [Homo sapiens]; GAD67 [Mus musculus]; glutamic acid decarboxylase 67 [Mus musculus]; glutamic acid decarboxylase-65 [Homo sapiens]

Oak, S.; Gilliam, L.K.; Landin-Olsson, M.; Toern, C.; Kockum, I.; Pennington, C.R.; Rowley, M.J.; Christie, M.R.; Banga, J.P.; Hampe, C.S. The lack of anti-idiotypic antibodies, not the presence of the corresponding autoantibodies to glutamate decarboxylase, defines type 1 diabetes (2008), Proc. Natl. Acad. Sci. USA, 105, 5471-5476.
Organisms: Homo sapiens
Inhibitors (-): identification of inhibitory antibodies, overview
Application: diagnostics (type 1 diabetes, T1D, patients and Stiff Person Syndrome, SPS, patients show a specific lack of anti-Ids to disease-associated GAD65Ab epitopes, autoantibodies to glutamate decarboxylase 65 are a major characteristic for type 1 diabetes and and Stiff PersonSyndrome patients)
Names used: GAD65; glutamate decarboxylase; glutamate decarboxylase 65

Liu, H.; Li, S.; Zhang, Y.; Yan, Y.; Li, Y. Dynamic regulation of glutamic acid decarboxylase 65 gene expression in rat testis (2009), Acta Biochim. Biophys. Sin., 41, 545-553.
Organisms: Rattus norvegicus
Natural substrates and products: L-glutamate -> 4-aminobutanoate + CO2
Expression: up-regulated (GAD65 gene expression is dynamically regulated at multiple levels during post-natal testis maturation, GAD65 protein is presented in Leydig cells of day 1 testis, primary spermatocytes and spermatids of postnatal of day 90 testis)
Source tissue: Leydig cell; spermatid; spermatocyte; testis (the 58-kDa GAD65, N-terminal 69 amino acids truncated form of full-length GAD65 protein, is developmentally expressed during post-natal testis maturation)
Molecular weight: 58000 Da (SDS-PAGE, N-terminal 69 amino acids truncated form of full-length GAD65 protein); 65000 Da (full-length GAD65 protein, SDS-PAGE)
Names used: GAD65; glutamic acid decarboxylase 65

Arunchaipong, K.; Sattayasai, N.; Sattayasai, J.; Svasti, J.; Rimlumduan, T. A biotin-coupled bifunctional enzyme exhibiting both glutamine synthetase activity and glutamate decarboxylase activity (2009), Curr. Eye Res., 34, 809-818.
Organisms: Gallus gallus
Substrates and products: L-glutamate -> 4-aminobutanoate + CO2 (the reaction does not occur, when L-glutamate concentration is more than 4fold that of L-glutamine)
Metals and ions: Mn2+ shows no effect on glutamate decarboxylase activity
Inhibitors (-): Avidin; the glutamate decarboxylase activity of p42 is not inhibited by high concentrations of Mn2+
Source tissue: retina
Subunits: homooctamer (native PAGE); homotetramer (native PAGE)
Molecular weight: 42000 Da (SDS-PAGE)
pI: 6.8 (at the position of 42 kDa four protein spots with the pI-values 6.8, 6.9, 7.1, and 7.3 are found, isoelectric focusing); 6.9 (at the position of 42 kDa four protein spots with the pI-values 6.8, 6.9, 7.1, and 7.3 are found, isoelectric focusing); 7.1 (at the position of 42 kDa four protein spots with the pI-values 6.8, 6.9, 7.1, and 7.3 are found, isoelectric focusing); 7.3 (at the position of 42 kDa four protein spots with the pI-values 6.8, 6.9, 7.1, and 7.3 are found, isoelectric focusing)
Purification: centricon-100 gel filtration
Names used: 42 kDa biotin-coupled protein (exhibits both glutamine synthetase activity and glutamate decarboxylase activity); p42 (exhibits both glutamine synthetase activity and glutamate decarboxylase activity)

Liimatainen, S.; Peltola, M.; Sabater, L.; Fallah, M.; Kharazmi, E.; Haapala, A.M.; Dastidar, P.; Knip, M.; Saiz, A.; Peltola, J. Clinical significance of glutamic acid decarboxylase antibodies in patients with epilepsy (2010), Epilepsia, 51, 760-767.
Organisms: Homo sapiens
Substrates and products: L-glutamate -> 4-aminobutanoate + CO2
Names used: GAD65; Glutamic acid decarboxylase

Alonso-Hernando, A.; Alonso-Calleja, C.; Capita, R. Comparative analysis of acid resistance in Listeria monocytogenes and Salmonella enterica strains before and after exposure to poultry decontaminants. Role of the glutamate decarboxylase (GAD) system (2009), Food Microbiol., 26, 905-909.
Organisms: Listeria monocytogenes, Salmonella enterica
Protein: serovars 1/2a and 4b [Listeria monocytogenes]; serotypes Typhimurium and Enteritidis [Salmonella enterica]
Substrates and products: L-glutamate -> 4-aminobutanoate + CO2 [Salmonella enterica, Listeria monocytogenes]
Function: physiological function (the GAD acid resistance system does not play any role in the survival of Listeria monocytogenes at a low pH) [Listeria monocytogenes]; physiological function (the GAD acid resistance system does not play any role in the survival of Salmonella enterica at a low pH) [Salmonella enterica]
Names used: GAD [Salmonella enterica, Listeria monocytogenes]

Miyazato, M.; Sugaya, K.; Goins, W.F.; Wolfe, D.; Goss, J.R.; Chancellor, M.B.; de Groat, W.C.; Glorioso, J.C.; Yoshimura, N. Herpes simplex virus vector-mediated gene delivery of glutamic acid decarboxylase reduces detrusor overactivity in spinal cord-injured rats (2009), Gene Ther., 16, 660-668.
Organisms: Rattus norvegicus
Natural substrates and products: L-glutamate -> 4-aminobutanoate + CO2
Expression: up-regulated (in the herpes simplex virus-GAD group, GAD67 mRNA and protein levels are significantly increased in the L6-S1 dorsal root ganglia)
Source tissue: dorsal root ganglion
Application: medicine (herpes simplex virus -based GAD gene transfer to bladder afferent pathways represents an approach for treatment of neurogenic detrusor overactivity)
Names used: GAD67 (67 kDa form of the glutamic acid decarboxylase); glutamic acid decarboxylase 67 (67 kDa form of the glutamic acid decarboxylase)

Pennacchietti, E.; Lammens, T.M.; Capitani, G.; Franssen, M.C.; John, R.A.; Bossa, F.; De Biase, D. Mutation of His465 alters the pH-dependent spectroscopic properties of Escherichia coli glutamate decarboxylase and broadens the range of its activity toward more alkaline pH (2009), J. Biol. Chem., 284, 31587-31596.
Organisms: Escherichia coli
Protein: gadB (P69910)
Substrates and products: L-glutamate -> 4-aminobutanoate + CO2
Cofactors: pyridoxal 5'-phosphate (dependent on)
KM: 1.51 mM for L-glutamate (mutant enzyme H465A, in 0.2 M pyridine/HCl buffer, pH 4.6, at 37°C); 1.61 mM for L-glutamate (mutant enzyme DELTAHT, in 0.2 M pyridine/HCl buffer, pH 4.6, at 37°C); 2.32 mM for L-glutamate (wild type enzyme, in 0.2 M pyridine/HCl buffer, pH 4.6, at 37°C)
kcat: 16.24 s-1 for L-glutamate (mutant enzyme DELTAHT, in 0.2 M pyridine/HCl buffer, pH 4.6, at 37°C); 20.75 s-1 for L-glutamate (mutant enzyme H465A, in 0.2 M pyridine/HCl buffer, pH 4.6, at 37°C); 24.85 s-1 for L-glutamate (wild type enzyme, in 0.2 M pyridine/HCl buffer, pH 4.6, at 37°C)
kcat/KM: 10.08 mM-1 s-1 for L-glutamate (mutant enzyme DELTAHT, in 0.2 M pyridine/HCl buffer, pH 4.6, at 37°C); 10.71 mM-1 s-1 for L-glutamate (wild type enzyme, in 0.2 M pyridine/HCl buffer, pH 4.6, at 37°C); 13.74 mM-1 s-1 for L-glutamate (mutant enzyme H465A, in 0.2 M pyridine/HCl buffer, pH 4.6, at 37°C)
Variants: H465A (the mutant is active at pH well above 5.7 and shows 78% of wild type specific activity in 0.2 M pyridine/HCl buffer, pH 4.6, at 37°C in the presence of 0.1 mM pyridoxal 5'-phosphate); the mutant GadBDELTAHT (His465 of GadB is deleted together with the last residue in the polypeptide chain, Thr466) is active at pH well above 5.7 and shows 52% of wild type specific activity in 0.2 M pyridine/HCl buffer, pH 4.6, at 37°C in the presence of 0.1 mM pyridoxal 5'-phosphate
pH optimum: 3.8-4.6 (at mildly alkaline pH GadB is inactive)
Purification: DEAE-Sepharose column chromatography
Names used: GadB; Glutamic acid decarboxylase

Matsuyama, A.; Yoshimura, K.; Shimizu, C.; Murano, Y.; Takeuchi, H.; Ishimoto, M. Characterization of glutamate decarboxylase mediating gamma-amino butyric acid increase in the early germination stage of soybean (Glycine max [L.] Merr) (2009), J. Biosci. Bioeng., 107, 538-543.
Organisms: Glycine max
Protein: GAD (Q7XJB3)
Substrates and products: L-glutamate -> 4-aminobutanoate + CO2
Cofactors: pyridoxal 5'-phosphate
Source tissue: seed (germinating seed, GAD1 protein is observed in seeds of various states such as developing, matured and soaking)
Molecular weight: 57000 Da (SDS-PAGE)
Cloning: expressed in Escherichia coli JM109 cells
Purification: glutathione Sepharose 4B column chromatography
Names used: GAD1; Glutamic acid decarboxylase

Gut, H.; Dominici, P.; Pilati, S.; Astegno, A.; Petoukhov, M.V.; Svergun, D.I.; Gruetter, M.G.; Capitani, G. A common structural basis for pH- and calmodulin-mediated regulation in plant glutamate decarboxylase (2009), J. Mol. Biol., 392, 334-351.
Organisms: Arabidopsis thaliana
Protein: GAD1 (Q42521)
Substrates and products: L-glutamate -> 4-aminobutanoate + CO2
Cofactors: pyridoxal 5'-phosphate
Activators (+): Calmodulin (activates Gad1 in a unique way by relieving two C-terminal autoinhibition domains of adjacent active sites, forming a 393 kDa Gad-Ca2+/calmodulin complex with a 1:3 stoichiometry)
Variants: K496A/K497A (the mutant displays a substantial loss of enzymatic activity, at the pH optimum, the activity of the double mutant is reduced about 3fold)
Subunits: homohexamer (X-ray crystallography, 6 * 57066, amino acid sequence)
Molecular weight: 57066 Da (X-ray crystallography, 6 * 57066, amino acid sequence); 310000 Da (static light-scattering); 342000 Da (calculated from amino acid sequence)
pH optimum: 5.5 (maximal turnover in the absence of calmodulin); 6 (maximum activity at about pH 6)
pH stability: 7 (Gad1 is not completely inactive at physiological pH and its residual activity is essential for normal plant development)
Crystal structure: sitting drop vapor diffusion method, using 100 mM sodium acetate pH 5.5, 720 mM sodium formate, 9% (w/v) PEG 8000, and 9% (w/v) PEG 1000
Cloning: expressed in Escherichia coli BL21(DE3) cells
Purification: CaM agarose column chromatography and Superdex 200 gel filtration
Names used: GAD1

Sangha, S.; Narayanan, R.T.; Bergado-Acosta, J.R.; Stork, O.; Seidenbecher, T.; Pape, H.C. Deficiency of the 65 kDa isoform of glutamic acid decarboxylase impairs extinction of cued but not contextual fear memory (2009), J. Neurosci., 29, 15713-15720.
Organisms: Mus musculus
Natural substrates and products: L-glutamate -> 4-aminobutanoate + CO2
Function: malfunction (the GAD65 null mutation affects neural activities during fear memory extinction and examined local field potentials from the lateral amygdala, the CA1 area of the hippocampus, and the infralimbic area of the prefrontal cortex during this process in Gad65deficient mice)
Names used: GAD65 (65 kDa isoform of glutamic acid decarboxylase); glutamic acid decarboxylase 65 (65 kDa isoform of glutamic acid decarboxylase)

Kubo, K.; Nishikawa, K.; Hardy-Yamada, M.; Ishizeki, J.; Yanagawa, Y.; Saito, S. Altered responses to propofol, but not ketamine, in mice deficient in the 65-kilodalton isoform of glutamate decarboxylase (2009), J. Pharmacol. Exp. Ther., 329, 592-599.
Organisms: Mus musculus
Natural substrates and products: L-glutamate -> 4-aminobutanoate + CO2
Function: malfunction (GAD65 knockout mice show a diminished response to propofol, but not ketamine, indicating that GAD65-mediated 4-aminobutanoate synthesis plays an important role in hypnotic and immobilizing actions of propofol)
Names used: GAD65 (65-kilodalton isoform of glutamate decarboxylase)

Kubo, K.; Nishikawa, K.; Ishizeki, J.; Hardy-Yamada, M.; Yanagawa, Y.; Saito, S. Thermal hyperalgesia via supraspinal mechanisms in mice lacking glutamate decarboxylase 65 (2009), J. Pharmacol. Exp. Ther., 331, 162-169.
Organisms: Mus musculus
Natural substrates and products: L-glutamate -> 4-aminobutanoate + CO2
Function: physiological function (GAD65-mediated 4-aminobutanoate synthesis plays relatively small but significant roles in nociceptive processing via supraspinal mechanisms)
Names used: GAD65 (65-kDa isoform of GAD)

Thompson, M.; Weickert, C.S.; Wyatt, E.; Webster, M.J. Decreased glutamic acid decarboxylase67 mRNA expression in multiple brain areas of patients with schizophrenia and mood disorders (2009), J. Psychiatr. Res., 43, 970-977.
Organisms: Homo sapiens
Protein: GAD1 (Q99259)
Substrates and products: L-glutamate -> 4-aminobutanoate + CO2
Expression: down-regulated (glutamic acid decarboxylase67 mRNA expression is decreased in multiple brain areas of patients with schizophrenia and mood disorders)
Source tissue: brain cortex (anterior cingulate cortex and superior temporal brain cortex); striatum; thalamus
Names used: GAD67; glutamic acid decarboxylase67

Wang, L.; Xu, D.X.; Lv, Y.G.; Zhang, H. Purification and biochemical characterisation of a novel glutamate decarboxylase from rice bran (2010), J. Sci. Food Agric., 90, 1027-1033.
Organisms: Oryza sativa
Protein: GAD (Q9AR41)
Substrates and products: L-glutamate -> 4-aminobutanoate + CO2
Cofactors: pyridoxal 5'-phosphate
Metals and ions: Ca2+ (GAD activity is significantly enhanced in the presence of Ca2+)
Inhibitors (-): Ag+ (58.3% residual activity at 2 mM); Al3+ (91.2% residual activity at 2 mM); CH3COOH (57.4% residual activity at 2 mM); EDTA (91.2% residual activity at 2 mM); Hg2+ (37.7% residual activity at 2 mM); Mg2+ (90.1% residual activity at 2 mM); Mn2+ (92.6% residual activity at 2 mM); SDS (66.9% residual activity at 40 mM)
KM: 0.0274 mM for L-glutamate
Specific activity: 7.68 µmol/min/mg
Molecular weight: 48000 Da (SDS-PAGE)
pH optimum: 5.5
pH range: 5-9 (retains 80% of its original activity in the pH range 5-9)
Temperature optimum: 40 °C
Temperature range: 30-50 °C (retains 78 and 69% of its maximum activity at 30 and 50°C, respectively)
pH stability: 10 (beyond pH range 5.0-9.0 a sharp decline in enzyme stability is observed, and negligible activity is detected at pH above 10)
Thermal stability: 60-70 °C (the enzyme is significantly inactivated when the temperature is increased to 60°C, with 36 and 49% of the original activity being lost after 30 and 60 min of incubation respectively, and is completely inactivated at 70°C)
Purification: ammonium sulfate fractionation, DEAE Sepharose column chromatography, and Superdex 200 gel filtration
Names used: GAD